MNXR191557: reaction in the MetaNetX namespace

Reaction: triethylamine N-oxide + NADP(+) + H2O = 2 H(+) + O2 + NADPH + triethylamine
Mass and charge balanced.
EC numbers: 1.14.13

The same reaction in each source database:
- MetaCyc RXN-13590: triethylamine + dioxygen + NADPH + H+ => triethylamine N-oxide + H2O + NADP+
